Ortholog: protein phosphatase 1 regulatory subunit 10
KEGG ortholog K17552
Symbol: PPP1R10

Functional classification
- KEGG Orthology (KO) > Brite Hierarchies > Protein families: metabolism > Protein phosphatases and associated proteins
- Protein phosphatases and associated proteins > Protein serine/threonine phosphatases > Phosphoprotein phosphatases (PPPs) > Protein phosphatase-1 > PP1-interacting proteins (PIPs)

Genes in model organisms
- Homo sapiens (human): PPP1R10
- Mus musculus (house mouse): Ppp1r10
- Drosophila melanogaster (fruit fly): PNUTS
- Rattus norvegicus (rat): Ppp1r10
- Danio rerio (zebrafish): ppp1r10

Cross-references
- GO: 0004864

References
- Kreivi JP et al. Purification and characterisation of p99, a nuclear modulator of protein phosphatase 1 activity. FEBS Lett 420:57-62 (1997) PMID:9450550
